# Cohesin complex, incomplete (Smc4, Ss18I1)

Organism: Mus musculus
Source: CORUM
Purification: anti bait coimmunoprecipitation
Reference: PMID 15870106

Cohesin-complex proteins ensurethat sister chomatids remain pairedduring meiosis.

Subunits (2):
- Smc4 (structural maintenance of chromosomes 4): Structural maintenance of chromosomes protein 4
- Ss18l1 (SS18, nBAF chromatin remodeling complex subunit like 1): Calcium-responsive transactivator

Synonyms: Cohesin complex, incomplete (Smc4, Crest)
Functions: M phase; mitotic nuclear division; chromosome segregation; DNA binding; chromosome organization; chromosome
